hsa-miR-4678
Homo sapiens, miRTarBase

Content: experimentally tested microRNA to target interactions; genes are those of the organism named

Weak evidence from HITS-CLIP, PMID 19536157 (1):
HSBP1

Weak evidence from HITS-CLIP, PMID 23313552 (6):
- BRWD1 (bromodomain and WD repeat domain containing 1)
- GID4 (GID complex subunit 4 homolog)
- IPO9 (importin 9)
- POLR3D (RNA polymerase III subunit D)
- ZNF443 (zinc finger protein 443)
- ZNF799 (zinc finger protein 799)

Weak evidence from HITS-CLIP, PMID 23824327 (4):
- CAPRIN1 (cell cycle associated protein 1)
- PIGM (phosphatidylinositol glycan anchor biosynthesis class M)
- REL (REL proto-oncogene, NF-kB subunit)
- SYNPO2L (synaptopodin 2 like)

Weak evidence from PAR-CLIP, PMID 20371350 (4):
- NARS1 (asparaginyl-tRNA synthetase 1)
- NRARP (NOTCH regulated ankyrin repeat protein)
- SETD6 (SET domain containing 6, protein lysine methyltransferase)
- ZNF268 (zinc finger protein 268)

Weak evidence from PAR-CLIP, PMID 21572407 (12):
- PPIF (peptidylprolyl isomerase F)
- PITPNC1 (phosphatidylinositol transfer protein cytoplasmic 1)
- LRIG3 (leucine rich repeats and immunoglobulin like domains 3)
- LEPROT (leptin receptor overlapping transcript)
- MSI2 (musashi RNA binding protein 2)
- TRIB1 (tribbles pseudokinase 1)
- ERRFI1 (ERBB receptor feedback inhibitor 1)
- ZNF260 (zinc finger protein 260)
- NUCKS1 (nuclear casein kinase and cyclin dependent kinase substrate 1)
- DUSP1 (dual specificity phosphatase 1)
- AHI1 (Abelson helper integration site 1)
- RPRM (reprimo, TP53 dependent G2 arrest mediator homolog)

Weak evidence from PAR-CLIP, PMID 22012620 (6):
ANTXR2, SOD2, SULT1B1, VEGFC, WASL, WLS

Weak evidence from PAR-CLIP, PMID 22100165 (1):
LIFR

Weak evidence from PAR-CLIP, PMID 22291592 (1):
IRF4

Weak evidence from PAR-CLIP, PMID 23446348 (6):
PPP1R1A, DVL3, POLR3A, ZNF566, C1orf220, ELF4

Weak evidence from PAR-CLIP, PMID 23592263 (13):
AGPAT5, APEX1, BTBD3, CALM3, G2E3, GADD45A, GLO1, POLD3, SYNJ2BP, TAB2, TMTC3, TSPAN6, UHMK1

Weak evidence from PAR-CLIP, PMID 24398324 (6):
E2F6, ELOC, MBD2, MDM4, PLEKHA1, RAB25

Weak evidence from PAR-CLIP, PMID 26701625 (1):
SYT1

Weak evidence from PAR-CLIP, PMID 27292025 (6):
IPO7, IL6R, VAMP3, FREM1, GRB10, H2BC12
